A compound

[Properties]
Formula: C19H12O6
Exact mass: 336.0634
Mol weight: 336.29

[Classification]
Phytochemical compounds > Phenylpropanoids > Coumarins > Coumarins

The compound described above: Dicumarol
KEGG compound C00796
Also called: Dicoumarol

[Comment]
Same as: D03798

[Cross-references]
CAS: 66-76-2
PubChem: 4054
KNApSAcK: C00002467
NIKKAJI: J4.845C
